superpathway of dimethylsulfoniopropanoate degradation

Organisms with evidence: marine bacterium GAI-109, Roseobacter sp. DSS-8, Roseovarius nubinhibens ISM, Ruegeria pomeroyi DSS-3
Source: MetaCyc
The source copy stores no step order; order and directions below are inferred from shared metabolites.

Identifier: PWY-6049
Synonyms: DMSP degradation; superpathway of dimethylsulfoniopropionate degradation
Pathway class: Dimethylsulfoniopropanoate Degradation
Sub-pathways: methylthiopropanoate degradation I (cleavage)
Expected taxonomic range: Eukaryota; Bacteria
References: PMID 10473380, 17068264, 16347732, 15181109, 16348607

Summary:
Dimethylsulfoniopropionate (DMSP) is an osmolyte of many marine algae and certain plants [PMID 15181109]. Marine phytoplankton synthesize DMSP not only as an osmolyte, but also as a predator deterrent and an antioxidant [PMID 17068264]. DMSP is readily degraded in a variety of biological systems, including bacterial cultures, salt marsh sediments, and seawater samples containing algae and zooplankton [PMID 16347732].

Two main routes are known for DMSP degradation, leading to formation of dimethyl sulfide and 3-(methylthio)propanoate, respectively. dimethyl sulfide, which is very volatile, is exchanged freely between the ocean and the atmosphere, and is the main natural source of sulfur to the atmosphere. DMS influences climate because it is oxidized in the troposphere to sulfuric and methanesulfonic acids, which attract water and promote cloud formation [Charlson87]. However, most of the DMS in the oceanic environment is degraded biologically (see dimethyl sulfide degradation I).

The second product of DMSP degradation, 3-(methylthio)propanoate, can be processed in either of two ways: it can be cleaved to methanethiol and acrylate, or it can be demethylated further to form 3-mercaptopropanoate [PMID 16347732, 16348607].

In a study of marine bacteria in coastal seawater fifteen strains that belong to the Roseobacter group were isolated from seawater and characterized with respect to their ability to transform organic and inorganic sulfur compounds. All of the isolates were able to degrade DMSP to DMS by the cleavage pathway. In addition, five of the isolates also produced methanethiol, indicating that both the cleavage and demethylation pathways for DMSP occurred in the same organisms [PMID 10473380].

Steps:
1. dimethylsulfoniopropanoate + a tetrahydrofolate => 3-(methylsulfanyl)propanoate + a 5-methyltetrahydrofolate + H+ (EC 2.1.1.269; RXN-9736)
   enzyme: dimethylsulfoniopropionate demethylase [Ruegeria pomeroyi], encoded by dmdA (SPO1913)
2. 3-(methylsulfanyl)propanoate + coenzyme A + ATP => 3-(methylsulfanyl)propanoyl-CoA + AMP + diphosphate (EC 6.2.1.44; RXN-12571)
   enzyme: 3-methylmercaptopropionyl-CoA ligase [Ruegeria pomeroyi], encoded by dmdB (SPO2045)
3. 3-(methylsulfanyl)propanoyl-CoA + an oxidized electron-transfer flavoprotein + H+ => 3-(methylsulfanyl)acryloyl-CoA + a reduced electron-transfer flavoprotein (EC 1.3.99.41; RXN-12572)
   enzyme: 3-(methylsulfanyl)propanoyl-CoA dehydrogenase [Ruegeria pomeroyi], encoded by dmdC (SPO3804)
4. 3-(methylsulfanyl)acryloyl-CoA + H2O => 3-hydroxy-3-(methylsulfanyl)propanoyl-CoA (RXN-16010)
   enzyme: methylthioacryloyl-CoA hydrolase [Ruegeria pomeroyi], encoded by dmdD (SPO3805)
5. 3-hydroxy-3-(methylsulfanyl)propanoyl-CoA => 3-oxopropanoyl-CoA + methanethiol (RXN-16011)
   enzyme: methylthioacryloyl-CoA hydrolase [Ruegeria pomeroyi], encoded by dmdD (SPO3805)
6. 3-oxopropanoyl-CoA + H2O => 3-oxopropanoate + coenzyme A + H+ (RXN-16012)
   enzyme: methylthioacryloyl-CoA hydrolase [Ruegeria pomeroyi], encoded by dmdD (SPO3805)
7. 3-oxopropanoate + H+ => acetaldehyde + CO2 (RXN-16013)
   enzyme: methylthioacryloyl-CoA hydrolase [Ruegeria pomeroyi], encoded by dmdD (SPO3805)
8. dimethylsulfoniopropanoate => H+ + dimethyl sulfide + acrylate (EC 4.4.1.3; DIMETHYLPROPIOTHETIN-DETHIOMETHYLASE-RXN)
   enzyme: dimethylsulfoniopropionate lyase, gene not recorded; inhibited by 3-(methylsulfanyl)propanoate, L-homocysteine
   enzyme: dimethylsulfoniopropionate lyase [Roseovarius nubinhibens], encoded by dddP (ISM_05385)
   enzyme: dimethylsulfoniopropionate lyase [Ruegeria pomeroyi], encoded by dddQ (SPO1596)
   enzyme: dimethylsulfoniopropionate lyase, gene not recorded; activated by glutathione (allosteric)
   enzyme: dimethylsulfoniopropionate lyase [Sulfitobacter sp. EE-36], encoded by dddL (A3SC37)
   enzyme: dimethylsulfoniopropionate lyase, encoded by dddY; located in periplasm (sensu Gram-negative Bacteria)

Genes (8): dmdA, dmdB, dmdC, dmdD, dddP, dddQ, dddL, dddY
